# Plcz1, phospholipase C, zeta 1 (Rattus norvegicus)

Lipid-related gene in the LIPID MAPS Proteome Database (LMP013561). Gene ID 497197. UniProt Q5FX52.

Map Location: 4q44
EC Number: 3.1.4.11
Catalytic Activity: 1-phosphatidyl-1D-myo-inositol 4,5- bisphosphate + H(2)O = 1D-myo-inositol 1,4,5-trisphosphate + diacylglycerol
Cofactor: Name=Ca(2+); Xref=ChEBI:CHEBI:29108; Evidence= ;
Function: The production of the second messenger molecules diacylglycerol (DAG) and inositol 1,4,5-trisphosphate (IP3) is mediated by activated phosphatidylinositol-specific phospholipase C enzymes. In vitro, hydrolyzes PtdIns(4,5)P2 in a Ca(2+)- dependent manner. Triggers intracellular Ca(2+) oscillations in oocytes solely during M phase and is involved in inducing oocyte activation and initiating embryonic development up to the blastocyst stage. Is therefore a strong candidate for the egg- activating soluble sperm factor that is transferred from the sperm into the egg cytoplasm following gamete membrane fusion. May exert an inhibitory effect on phospholipase-C-coupled processes that depend on calcium ions and protein kinase C, including CFTR trafficking and function. {ECO:0000250 UniProtKB:Q86YW0, ECO:0000250 UniProtKB:Q8K4D7, ECO:0000269 PubMed:18322275, ECO:0000305}.
Similarity: Contains 1 C2 domain. {ECO:0000255 PROSITE- ProRule:PRU00041}.
Similarity: Contains 1 EF-hand domain. {ECO:0000255 PROSITE- ProRule:PRU00448}.
Similarity: Contains 1 PI-PLC X-box domain. {ECO:0000255 PROSITE- ProRule:PRU00270}.
Similarity: Contains 1 PI-PLC Y-box domain. {ECO:0000255 PROSITE- ProRule:PRU00271}.
Subcellular Location: Nucleus . Cytoplasm, perinuclear region . Note=Exhibits alternative cytoplasmic/nuclear localization during development. Translocates from the pronucleus into cytoplasm upon nuclear envelope breakdown for mitosis and localizes again to the pronucleus at interphase following meiosis and mitosis (By similarity)
Subunit: Interacts via its C2 domain with PtdIns(3)P and, to a lesser extent, PtdIns(5)P in vitro
KEGG pathways: Calcium signaling pathway; Inositol phosphate metabolism; Inositol phosphate metabolism, PI=> PIP2 => Ins(1,4,5)P3 => Ins(1,3,4,5)P4; Metabolic pathways; Oocyte meiosis; Phosphatidylinositol signaling system; Thyroid hormone signaling pathway
Reactome pathways: Inositol phosphate metabolism; Metabolism; Synthesis of IP3 and IP4 in the cytosol
GO function: calcium ion binding (IEA); phosphatidylinositol phospholipase C activity (IEA); signal transducer activity (IEA)
GO process: calcium ion transport (IEA); egg activation (IEA); intracellular signal transduction (IEA); lipid catabolic process (IEA); multicellular organismal development (IEA)
GO component: cytosol (IEA); nucleus (IEA)
Domains: 1-phosphatidylinositol 4,5-bisphosphate phosphodiesterase zeta-1; C2 domain; EF-hand domain; EF-hand domain pair; PLC-like phosphodiesterase, TIM beta/alpha-barrel domain; Phosphoinositide phospholipase C family; Phospholipase C, phosphatidylinositol-specific , X domain; Phospholipase C, phosphatidylinositol-specific, Y domain; Phospholipase C, phosphoinositol-specific, EF-hand-like